ModelSEED model template for Gram-negative bacteria, version 7. Each reaction is followed by the functional roles that bring it into a model.

2-(2'-Methylthio)ethylmalate <=> 3-(2'-Methylthio)ethylmalate (rxn13975; conditional)
2 NADPH + 2 O2 + 2 H+ + Homomethionine => 3 H2O + 2 NADP + CO2 + 4-Methylthiobutanaldoxime (rxn13984; conditional)
NADPH + O2 + H+ + L-Cysteine + 4-Methylthiobutanaldoxime => 2 H2O + NADP + S-(4-Methylthiobutylthiohydroximoyl)-L-cysteine (rxn14273; gapfilling)
H2O + S-(4-Methylthiobutylthiohydroximoyl)-L-cysteine <=> NH3 + Pyruvate + H+ + 4-Methylthiobutylthiohydroximate (rxn14339; gapfilling)
UDP-glucose + H+ + 4-Methylthiobutylthiohydroximate <=> UDP + 3-Methylthiopropyl-desulfoglucosinolate (rxn14074; conditional)
3-phosphoadenylylsulfate + 3-Methylthiopropyl-desulfoglucosinolate <=> Adenosine 3-5-bisphosphate + H+ + Glucoiberverin (rxn14133; gapfilling)
3-phosphoadenylylsulfate + p-Hydroxybenzyldesulphoglucosinolate <=> Adenosine 3-5-bisphosphate + H+ + Sinalbin (rxn14025; gapfilling)
3-phosphoadenylylsulfate + Desulfoglucotropeolin <=> Adenosine 3-5-bisphosphate + H+ + Glucotropeolin (rxn02300; conditional)
2 NADPH + 2 O2 + 2 H+ + Dihomomethionine => 3 H2O + 2 NADP + CO2 + 5-Methylthiopentanaldoxime (rxn13986; conditional)
H2O + S-(Phenylacetothiohydroximoyl)-L-cysteine <=> NH3 + Pyruvate + H+ + Phenylthioacetohydroximate (rxn14068; gapfilling)
UDP-glucose + H+ + Phenylthioacetohydroximate <=> UDP + Desulfoglucotropeolin (rxn02299; conditional)
H2O + Acetyl-CoA + 9-Methylthio-2-nonanoic acid => CoA + H+ + 2-(7'-Methylthio)heptylmalate (rxn14102; conditional)
2-(7'-Methylthio)heptylmalate <=> 3-(7'-Methylthio)heptylmalate (rxn14156; conditional)
2 NADPH + 2 O2 + 2 H+ + L-Homophenylalanine => 3 H2O + 2 NADP + CO2 + 3-Phenylpropionaldoxim (rxn14127; conditional)
H2O + S-(Hydroxyphenylacetothiohydroximoyl)-L-cysteine <=> NH3 + Pyruvate + p-Hydroxyphenylacetothiohydroximate (rxn14130; gapfilling)
UDP-glucose + p-Hydroxyphenylacetothiohydroximate <=> UDP + p-Hydroxybenzyldesulphoglucosinolate (rxn14194; conditional)
2 NADPH + 2 O2 + 2 H+ + Hexahomomethionine => 3 H2O + 2 NADP + CO2 + 9-Methylthiononanaldoxime (rxn14161; conditional)
2 NADPH + 2 O2 + 2 H+ + L-Valine => 3 H2O + 2 NADP + CO2 + Isobutyraldehyde oxime (rxn14165; conditional)
H2O + Acetyl-CoA + 2-Oxo-5-methylthiopentanoic acid => CoA + H+ + 2-(3'-Methylthio)propylmalate (rxn14183; conditional)
2-(3'-Methylthio)propylmalate <=> 3-(3'-Methylthio)propylmalate (rxn14248; conditional)
H2O + Acetyl-CoA + 2-Oxo-7-methylthioheptanoic acid => CoA + H+ + 2-(5'-Methylthio)pentylmalate (rxn14205; conditional)
2-(5'-Methylthio)pentylmalate <=> 3-(5'-Methylthio)pentylmalate (rxn14278; conditional)
2 NADPH + 2 O2 + 2 H+ + Pentahomomethionine => 3 H2O + 2 NADP + CO2 + 8-Methylthiooctanaldoxime (rxn14237; conditional)
2 NADPH + 2 O2 + 2 H+ + Trihomomethionine => 3 H2O + 2 NADP + CO2 + 6-Methylthiohexanaldoxime (rxn14285; conditional)
2 NADPH + 2 O2 + 2 H+ + Tetrahomomethionine => 3 H2O + 2 NADP + CO2 + 7-Methylthioheptanaldoxime (rxn14305; conditional)
H2O + Acetyl-CoA + 2-Oxo-6-methylthiohexanoic acid => CoA + H+ + 2-(4'-Methylthio)butylmalate (rxn14308; conditional)
2-(4'-Methylthio)butylmalate <=> 3-(4'-Methylthio)butylmalate (rxn14059; conditional)
H2O + Acetyl-CoA + 8-Methylthio-2-octanoic acid => CoA + H+ + 2-(6'-Methylthio)hexylmalate (rxn14347; conditional)
2-(6'-Methylthio)hexylmalate <=> 3-(6'-Methylthio)hexylmalate (rxn13995; conditional)
2 NADPH + 2 O2 + 2 H+ + L-Leucine => 3 H2O + 2 NADP + CO2 + 3-Methylbutyraldehyde oxime (rxn14376; conditional)
3-phosphoadenylylsulfate + 4-Methylthiobutyl-desulfoglucosinolate <=> Adenosine 3-5-bisphosphate + H+ + Glucoerucin (rxn14362; gapfilling)

Name of this pathway: Glucosinolate biosynthesis